picankibart
Type: antibody, approved drug

Targets:
IL-23A (antibody, binding; pIC50 8.9; human; PMID 33069927)
IL-23A (antibody, binding; pKd 11.3; human; PMID 33069927)